Acvr1b (MGI:MGI:1338944)
GO-CAM causal activity model. Organism: Mus musculus.

Annotated activities:
- Acvr1b has activin binding; input Inhba [PMID 7577669]
- Acvr1b acts causally upstream of or within regulation of signal transduction [PMID 17936261]
- Acvr1b acts causally upstream of or within embryo development [PMID 9512518]
- Acvr1b acts causally upstream of or within cell surface receptor signaling pathway [PMID 9512518]
- Acvr1b acts causally upstream of or within hair follicle development [PMID 16127153]
- Acvr1b acts causally upstream of or within in utero embryonic development [PMID 15485907]
- Acvr1b acts causally upstream of or within activin receptor signaling pathway [PMID 16115198]
- Acvr1b acts causally upstream of or within negative regulation of gene expression [PMID 23152446]
- Acvr1b acts causally upstream of or within mesoderm development [PMID 9012495]
- Acvr1b acts causally upstream of or within positive regulation of gene expression [PMID 23152446]
- Acvr1b has transmembrane receptor protein serine/threonine kinase activity [PMID 9512518]
Other statements:
- Acvr1b (located in plasma membrane) [PMID 9512518]